Organism: Pseudomonas aeruginosa PAO1
Location: Cytoplasmic
General function: regulation of transcription, DNA-templated
Specific function: sequence-specific DNA binding transcription factor activity

Protein: probable transcriptional regulator (PA3398)